ArgR regulon
Bacteroides vulgatus ATCC 8482, RegPrecise 3

Biological process: Arginine biosynthesis
Effector: Arginine
Regulator family: ArgR
Regulator locus tag: BVU_0594
Regulog: ArgR - Bacteroidaceae
Regulator type: Transcription factor
Regulation mode: repressor
Size: 5 genes in 1 operons
Method: comparative genomics reconstruction; positions are relative to the first gene's start codon

Regulated operons:
Operon argR-argA2-argG-argC-argD
  Site: TCAGAATAATTATGCAGT at -18 (score 5.7)
  argR (BVU_0594): Arginine regulatory protein ArgR
  argA2 (BVU_0593): Predicted N-succinyl-L-glutamate synthase (EC 2.3.1.-)
  argG (BVU_0592): Argininosuccinate synthase (EC 6.3.4.5)
  argC (BVU_0591): N-acetyl-gamma-glutamyl-phosphate reductase (EC 1.2.1.38)
  argD (BVU_0590): Acetylornithine aminotransferase (EC 2.6.1.11)
